Curated chemical-gene interactions, Comparative Toxicogenomics Database
Organism: Rattus norvegicus

Effects on cell and tissue processes:
- the compound results in increased DNA modification, in Hepatocytes, Cells, Cultured (PMID 26808005)

Compound: 5'-acetoxy-N'-nitrosonornicotine (MeSH C510953)
